QPCT (Homo sapiens): relations recorded in Comparative Toxicogenomics Database
This database curates links between chemicals and genes. Its gene-to-gene pairs are inferred by rule, often only because both genes are linked to the same chemical, so the cited papers may not show a direct effect.

QPCT has its expression controlled by TGFB1 [PMID 30165855].
QPCT is affected by 17beta-estradiol [PMID 17404688, 30165855]; 2,3,7,8-tetrachlorodibenzodioxine [PMID 20106945, 21632981]; 5-aza-2'-deoxycytidine [PMID 17145863, 21856257]; Arsenic [PMID 32525701]; N-methyl-4-phenylpyridinium [PMID 24810058]; aflatoxin B1 [PMID 21632981, 27153756]; all-trans-retinoic acid [PMID 21934132, 33167477]; benzo[a]pyrene [PMID 17879257, 27901495]; bis(2-chloroethyl) sulfide [PMID 25102026]; cisplatin [PMID 27392435]; clothianidin [PMID 31626844]; cobalt dichloride [PMID 19320972]; cyclosporin A [PMID 27989131]; doxorubicin [PMID 29803840]; hydrogen peroxide [PMID 26339600]; hydroquinone [PMID 31256213]; lead(0) [PMID 28903495]; nickel sulfate [PMID 22714537]; pentanal [PMID 26079696]; potassium chromate [PMID 22714537]; progesterone [PMID 17404688]; quercetin [PMID 21632981]; quinolin-8-ol [PMID 21632981]; succimer [PMID 26378955]; sulforaphane [PMID 26833863].
QPCT is affected by temozolomide [PMID 31758290]; testosterone [PMID 33359661]; triclosan [PMID 30510588]; tris(2-butoxyethyl) phosphate [PMID 29024780]; valproic acid [PMID 24535564, 28001369]; zoledronic acid [PMID 24714768].